Pathway figure: Gene Therapy Intervention in Neovascular Eye Disease: A Recent Update
Paper: Gene Therapy Intervention in Neovascular Eye Disease: A Recent Update. Fan-Li Lin, et al. Mol Ther. 2020 Oct 7;28(10):2120-2138. PMC7544979, F1
Possible Homo sapiens genes, matched automatically to the figure's text: PLCG1, PLCG2, PRRT2, PRKCA, PRKCB, PRKCD, PRKCE, PRKCG, PRKCH, PRKCI, PRKCQ, PRKCZ, PRKD3, PTK2, VEGFA, VEGFB, VEGFC, VEGFD, PGF, KDR, CRK, MAPK14, MAPK1, AIMP2, GRAP2, AHSA1, POLDIP2, MAPK11, MAPK12, MAPK13, MAPK3, MAPK8, MAPK9, MAPK10, AKT1, RAC1, RAC2, RAC3, RHOG, PIK3CA, PIK3CB, PIK3CD, PIK3CG, PIK3R3, PIK3R4, PIK3R5, PIK3R6, PIK3R1, PIK3R2, NOS3, ENO4, AKT2, AKT3

Caption: VEGF/VEGFR2 Signaling Pathway in Endothelial Cell Relevant to AngiogenesisThe VEGF-VEGFR2 system engages activation of PI3K, p38MAPK, FAK, and PLCγ. PI3K, in turn, activates AKT and Rac, resulting in cell survival and increased vascular permeability, respectively. PLCγ, in turn, activates PKC with the downstream MAPK cascade facilitating cell proliferation and cell motility. Both p38MAPK and FAK mediate cell mobility. The combined effects of these pathways on the vascular endothelium result in angiogenesis. VEGF, vascular endothelial growth factor; VEGFR2, VEGF receptor 2; PLCγ, phospholipase C gamma; PI3K, phosphatidylinositol 3-kinase; PKC, protein kinase C; MAPK, mitogen-activated protein kinase; FAK, focal adhesion kinase; eNOS, endothelial nitric oxide synthase.
